OR51I2 (olfactory receptor, family 51, subfamily I, member 2)
Signalling relations curated in SPIKE. Organism: Homo sapiens.

Member of: Olfactory receptors-F51 (family)